6-Glc-Protopanaxatriol-ginsenosides (cpd37013) in ModelSEED biochemistry

formula C36H61O9R, charge 0; SMILES *OC(C)(CCC=C(C)C)[C@H]1CC[C@]2(C)[C@@H]1[C@H](O)C[C@@H]1[C@@]3(C)CC[C@H](O)C(C)(C)[C@@H]3[C@@H](O[C@@H]3O[C@H](CO)[C@@H](O)[C@H](O)[C@H]3O)C[C@]12C

Synonyms: a protopanaxatriol-type ginsenoside with a single glucosyl at position 6

MetaCyc 6-Glc-Protopanaxatriol-ginsenosides

Formed in:
- H2O + 6-Gly-Glc-Protopanaxatriol-ginsenosides <=> Monosaccharides + 6-Glc-Protopanaxatriol-ginsenosides (rxn41084)
Consumed in:
- H2O + 6-Glc-Protopanaxatriol-ginsenosides <=> D-Glucose + Protopanaxatriol-type-6OH-ginsenosides (rxn43305)